C4-Proteins (cpd22490) in ModelSEED biochemistry

Synonyms: complement component protein C4

MetaCyc C4-Proteins

Consumed in:
- C4-Proteins <=> C4a-Proteins + C4b-Proteins (rxn18080, EC 3.4.21.104)
- H2O + C4-Proteins <=> C4a-Proteins + C4b-Proteins (rxn41651, EC 3.4.21.104, 3.4.21.42)